A lipid-related gene of Rattus norvegicus (LIPID MAPS Proteome Database).

Summary: human homolog is an orphan nuclear hormone receptor [RGD, Feb 2006]
Function: Orphan nuclear receptor. Component of a cascade required for the development of the hypothalamic-pituitary-adrenal-gonadal axis. Acts as a coregulatory protein that inhibits the transcriptional activity of other nuclear receptors through heterodimeric interactions. May also have a role in the development of the embryo and in the maintenance of embryonic stem cell pluripotency (By similarity)
Similarity: Belongs to the nuclear hormone receptor family. NR0 subfamily
Subcellular Location: Nucleus . Cytoplasm . Note=Shuttles between the cytoplasm and nucleus. Homodimers exits in the cytoplasm and in the nucleus (By similarity)
Subunit: Homodimer. Interacts with NR5A1, NR5A2, NR0B2 and with COPS2 (By similarity)
GO function: DNA binding (ISS); DNA hairpin binding (ISS); double-stranded DNA binding (IMP); ligand-activated sequence-specific DNA binding RNA polymerase II transcription factor activity (ISS); RNA binding (ISS); sequence-specific DNA binding (ISS); steroid hormone receptor activity (IEA)
GO process: adrenal gland development (ISS); gonad development (ISS); intracellular receptor signaling pathway (ISS); negative regulation of sequence-specific DNA binding transcription factor activity (IMP); negative regulation of transcription, DNA-templated (ISS); negative regulation of transcription from RNA polymerase II promoter (IMP); regulation of steroid biosynthetic process (TAS); response to organic substance (IEP); response to peptide hormone (IEP); spermatogenesis (IEP); steroid biosynthetic process (ISS)
GO component: cytoplasm (IDA); nucleus (ISS); polysomal ribosome (ISS)
Domains: Nuclear hormone receptor, ligand-binding; Nuclear hormone receptor, ligand-binding, core; Nuclear_receptor_repeat; Steroid hormone receptor

The entry described above is Nr0b1, nuclear receptor subfamily 0, group B, member 1 (Rattus norvegicus).